MNXR196650: reaction in the MetaNetX namespace

Reaction: D-glucose (MNXM1364061) + benzylglucosinolate aglycone (MNXM1370819) + H(+) (MNXM1) = (Z)-glucotropeolin (MNXM734821) + H2O (WATER)
Mass and charge balanced.
Compounds:
- D-glucose (MNXM1364061; chebi:4167), C6H12O6, charge 0, SMILES OC[C@H]1OC(O)[C@H](O)[C@@H](O)[C@@H]1O
- benzylglucosinolate aglycone (MNXM1370819; seedM:cpd23692), C8H7NO4S2, charge -2, SMILES O=S(=O)([O-])O[N-]C(=S)CC1=CC=CC=C1
- H(+) (MNXM1; mnx:PROTON), H, charge 1, SMILES [H+]
- (Z)-glucotropeolin (MNXM734821; chebi:58021), C14H18NO9S2, charge -1, SMILES O=S(=O)([O-])O/N=C(/CC1=CC=CC=C1)S[C@@H]1O[C@H](CO)[C@@H](O)[C@H](O)[C@H]1O
- H2O (WATER; mnx:WATER), H2O, charge 0, SMILES [H]O[H]

The same reaction in each source database:
- ModelSEED rxn45239: H2O + Glucotropeolin = D-Glucose + H+ + benzylglucosinolate aglycone
